Organism: Salmonella paratyphi A (strain ATCC 9150 / SARB42)

Sub-pathway: putrescine from agmatine
Step 1 of 1: Agmatinase, gene speB (SPA2949), UniProt Q5PJH7, EC 3.5.3.11
  agmatine + H2O = urea + putrescine [RHEA:13929]
  Cofactors: Mn(2+)
  Function: Catalyzes the formation of putrescine from agmatine.
  Evidence for the pathway: by sequence model

Pathway: putrescine biosynthesis via agmatine pathway (amine and polyamine biosynthesis) in Salmonella paratyphi A (strain ATCC 9150 / SARB42).
